Level of organisation: Individual
Component: object lymphocyte (CL:0000542), action decreased
Upstream events: Suppression, Inflammatory cytokines
Downstream events: Suppression, Immune system

Name: Decreased, Lymphocytes
Key event 168, AOP-Wiki

Part of:
- Glucocorticoid Receptor Activation Leading to Increased Disease Susceptibility (AOP 14, as key event)